N-acetyl-alpha-D-glucosaminyl-diphosphodolichol (cpd43481) in ModelSEED biochemistry

Formed in:
- UDP-N-acetylglucosamine + Dolichyl phosphate <=> UMP + N-acetyl-alpha-D-glucosaminyl-diphosphodolichol (rxn48823)
Consumed in:
- UDP-N-acetylglucosamine + N-acetyl-alpha-D-glucosaminyl-diphosphodolichol <=> UDP + H+ + Chitobiosyldiphosphodolichol (rxn49541)